Candidate Homo sapiens genes, from OCR of the figure and alias matching: DMP1, DSP, MAPK3, EIF2AK3, MAPK1, MUC7, MAGT1

Caption: Summary of the function of MagT1 and ERK/MAPK signaling pathway in odontogenic differentiation of BMMSCs induced by TGC-CM
Paper: MagT1 regulated the odontogenic differentiation of BMMSCs induced byTGC-CM via ERK signaling pathway. Jian-mao Zheng, et al. Stem Cell Res Ther. 2019;10:48. PMC6357492, F8
Pathway figure: Summary of the function of MagT1 and ERK/MAPK signaling pathway in odontogenic differentiation of BMMSCs induced by TGC-CM
